Category: ECM
Organism: Homo sapiens
Source: CellCellInteractions, mainclass

Members (433):
ABI3BP, ACAN, ACHE, ADAM11, ADAMTS1, ADAMTS10, ADAMTS12, ADAMTS13, ADAMTS14, ADAMTS15, ADAMTS16, ADAMTS17, ADAMTS18, ADAMTS19, ADAMTS2, ADAMTS20, ADAMTS3, ADAMTS4, ADAMTS5, ADAMTS6, ADAMTS7, ADAMTS8, ADAMTS9, ADAMTSL1, ADAMTSL2, ADAMTSL3, ADAMTSL4, ADAMTSL5, AEBP1, AGRN, ALB, ALPL, AMBN, AMELX, AMELY, AMTN, ANG, ANGPTL4, ANOS1, ANXA2, APCS, APLP1, APOE, APOH, ASPN, BCAN, BGN, BMP1, BMP4, BMP7
C6orf15, CALR, CASK, CCBE1, CCDC80, CCN1, CCN2, CCN3, CCN4, CCN5, CCN6, CD248, CD4, CDH8, CDON, CFP, CHAD, CHADL, CHI3L1, CHL1, CILP, CILP2, CLEC3B, CLU, CMA1, CNMD, COCH, COL10A1, COL11A1, COL11A2, COL12A1, COL14A1, COL15A1, COL16A1, COL17A1, COL18A1, COL19A1, COL1A1, COL1A2, COL20A1, COL21A1, COL22A1, COL24A1, COL26A1, COL27A1, COL28A1, COL2A1, COL3A1, COL4A1, COL4A2
COL4A3, COL4A4, COL4A5, COL4A6, COL5A1, COL5A2, COL5A3, COL6A1, COL6A2, COL6A3, COL6A5, COL6A6, COL7A1, COL8A1, COL8A2, COL9A1, COL9A2, COL9A3, COLQ, COMP, CPA6, CPXM2, CPZ, CRIP2, CRISP3, CRISPLD2, CRTAC1, CRTAP, CST3, CTHRC1, CTSD, CTSG, DAG1, DCN, DEFA1B, DEFA3, DGCR6, DLG1, DMBT1, DMP1, DPT, DSPP, DST, ECM1, ECM2, EFEMP1, EFEMP2, EFHB, EGFL6, EGFL7
EGFLAM, ELN, EMID1, EMILIN1, EMILIN2, EMILIN3, ENAM, ENTPD1, ENTPD2, EPYC, ERBIN, F3, FBLN1, FBLN2, FBLN5, FBLN7, FBN1, FBN2, FBN3, FER, FGF1, FGF10, FGF9, FGFBP3, FGFR2, FLRT1, FLRT2, FLRT3, FMOD, FN1, FRAS1, FREM1, FREM2, FREM3, FZD4, GFOD2, GLG1, GPC1, GPC2, GPC3, GPC4, GPC5, GPC6, GPLD1, GRIN1, GUCA1A, HAPLN1, HAPLN2, HAPLN3, HAPLN4
HMCN1, HMCN2, HNRNPM, HPCAL1, HPSE2, HSD17B12, HSP90AA1, HSP90B1, HSPG2, HTRA1, IGFBP7, IHH, IL1RL1, IMPG1, IMPG2, ITGA6, ITGAV, ITGB1, ITGB4, ITGB8, KAZALD1, KCNIP1, KCNIP2, KCNIP3, KCNIP4, KERA, KRT1, LAD1, LAMA1, LAMA2, LAMA3, LAMA4, LAMA5, LAMB1, LAMB2, LAMB3, LAMB4, LAMC1, LAMC2, LAMC3, LEFTY2, LGALS1, LGALS3, LGALS3BP, LMCD1, LOX, LOXL1, LOXL2, LPL, LRP5
LTBP1, LTBP2, LTBP3, LTBP4, LUM, MAMDC2, MATN1, MATN2, MATN3, MEPE, MFAP1, MFAP2, MFAP4, MFAP5, MFGE8, MGP, MMP1, MMP10, MMP11, MMP12, MMP13, MMP14, MMP15, MMP16, MMP17, MMP19, MMP2, MMP20, MMP21, MMP23B, MMP24, MMP25, MMP26, MMP27, MMP28, MMP3, MMP7, MMP8, MMP9, MMRN2, MUC17, MUC3A, MUC4, MUC6, MYOC, NAV2, NCAN, NDNF, NDP, NID1
NID2, NPNT, NTN1, NTN3, NTN4, NYX, ODAM, OGN, OLFML2A, OLFML2B, OMD, OPTC, OTOA, OTOG, P3H1, P3H2, PAPLN, PCOLCE, PCSK6, PI3, PKM, PLS1, PLSCR1, PLXNA1, PODN, PODNL1, POSTN, PRELP, PRSS12, PRSS36, PRTN3, PTPRZ1, PXDN, RARRES2, RBP3, RELL2, RELN, RPTN, RUNX1, SBSPON, SERAC1, SERPINA1, SERPINE1, SERPINE2, SERPINF1, SFRP1, SFRP2, SFTPA1, SFTPA2, SFTPD
SHH, SLC1A3, SLPI, SMC3, SMOC1, SMOC2, SNCA, SOD1, SOD3, SOST, SPARC, SPARCL1, SPN, SPOCK1, SPOCK2, SPOCK3, SPON1, SPON2, SSC5D, STATH, TECTA, TECTB, TFIP11, TFPI2, TGFB1, TGFB1I1, TGFB2, TGFB3, TGFBI, TGFBR3, TGM4, THBS1, THBS2, THBS4, THSD4, TIMP1, TIMP2, TIMP3, TIMP4, TINAG, TINAGL1, TNC, TNFRSF11B, TNN, TNNC2, TNR, TNXB, TPSAB1, TUFT1, UCMA
USH2A, VCAN, VEGFA, VIT, VTN, VWA1, VWA2, VWC2, VWF, WNT1, WNT10A, WNT10B, WNT11, WNT16, WNT2, WNT2B, WNT3, WNT3A, WNT4, WNT5A, WNT5B, WNT6, WNT7A, WNT7B, WNT8A, WNT8B, WNT9A, WNT9B, ZG16, ZP1, ZP2, ZP3, ZP4